Organism: Thermus thermophilus (strain ATCC BAA-163 / DSM 7039 / HB27)

Sub-pathway: AMP from ADP
Step 1 of 1: Adenylate kinase, gene adk (TT_C1307), UniProt Q72I25, EC 2.7.4.3
  AMP + ATP = 2 ADP [RHEA:12973]
  Location: Cytoplasm
  Function: Catalyzes the reversible transfer of the terminal phosphate group between ATP and AMP. Plays an important role in cellular energy homeostasis and in adenine nucleotide metabolism.
  Evidence for the pathway: by sequence model

Pathway: AMP biosynthesis via salvage pathway (purine metabolism) in Thermus thermophilus (strain ATCC BAA-163 / DSM 7039 / HB27).
